LAMB2 (laminin, beta 2 (laminin S))
Signalling relations curated in SPIKE. Organism: Homo sapiens.

Interacts with: SNAPIN (Y2H) [PMID 16169070]; ZNF512B (Y2H) [PMID 15231748]; PLEKHA5 (Y2H) [PMID 20936779]; WASHC3 (Y2H) [PMID 16169070]